MNXR170210: protein N-terminal monomethyltransferase

Reaction: N-terminal L-prolyl-L-prolyl-L-lysyl-[protein] + S-adenosyl-L-methionine = N-terminal N-methyl-L-prolyl-L-prolyl-L-lysyl-[protein] + S-adenosyl-L-homocysteine
Not balanced or not checked.
Compounds:
- N-terminal L-prolyl-L-prolyl-L-lysyl-[protein] (MNXM1090731; rheaG:13787)
- S-adenosyl-L-methionine (MNXM1363767; chebi:59789), C15H23N6O5S, charge 1, SMILES C[S+](CC[C@H]([NH3+])C(=O)[O-])C[C@H]1O[C@@H](N2C=NC3=C2N=CN=C3N)[C@H](O)[C@@H]1O
- N-terminal N-methyl-L-prolyl-L-prolyl-L-lysyl-[protein] (MNXM1090732; rheaG:13788)
- S-adenosyl-L-homocysteine (MNXM1102167; chebi:57856), C14H20N6O5S, charge 0, SMILES NC1=NC=NC2=C1N=CN2[C@@H]1O[C@H](CSCC[C@H]([NH3+])C(=O)[O-])[C@@H](O)[C@H]1O
EC numbers: 2.1.1.299 (protein N-terminal monomethyltransferase)

The same reaction in each source database:
- Rhea 54100: N-terminal L-prolyl-L-prolyl-L-lysyl-[protein] + S-adenosyl-L-methionine = N-terminal N-methyl-L-prolyl-L-prolyl-L-lysyl-[protein] + S-adenosyl-L-homocysteine + H(+)
